EC 3.1.1.42: chlorogenate hydrolase (BRENDA)
Reaction: chlorogenate + H2O = caffeate + quinate
Class: chlorogenate hydrolase
MetaCyc pathways: chlorogenic acid degradation

Protein:
- Aspergillus niger, Aspergillus japonicus, Aspergillus niger BRFM 131, Aspergillus ochraceus, Aspergillus ochraceus AS-III, Aspergillus sp., Aspergillus sp. Cafe-I, Aspergillus niger AKU 3302 [Schöbel 1980a, Schöbel 1980b, Kishimoto 2005, Asther 2005, Ramirez 2008, Bekedam 2008, Kurata 2011, Butiuk 2018, Butiuk 2015]
- 2 strains isolated from human colonic microflora; Lactobacillus gasseri [Couteau 2001]
- 3 strains isolated from human colonic microflora; Escherichia coli [Couteau 2001]
- Aspergillus sojae AKU 3312; Aspergillus sojae [Adachi 2008]
- Gram-negative bacterium isolated from the roots of tomato plants inoculated with the arbuscular mycorrhizal fungus Rhizophagus irregularis; bacterium [Negrel 2016]
- isolated from human colonic microflora; Bifidobacterium animalis subsp. lactis [Couteau 2001]
- A0A1B1WA13, A0A1B1WA14 (A0A1B1WA13: isoform Fae04, cf. EC 3.1.1.73; A0A1B1WA14: isoform Fae06, cf. EC 3.1.1.73; isoform Fae09, cf. EC 3.1.1.73); Bacillus amyloliquefaciens, Bacillus amyloliquefaciens H47 [Wang 2017]
- A0A1D0BQV8 (cf. EC 3.1.1.73); Rhizoctonia solani [Nieter 2017]
- chlE (A0A060S684); Ustilago maydis [Nieter 2016]
- chlE (A7YN26); Aspergillus niger [Benoit 2007]
- hcaG (Q8RLZ8) (gene HcaG); Acinetobacter sp., Acinetobacter sp. ADP1 [Smith 2003]

Natural substrates and products:
- chlorogenate + H2O -> caffeate + quinate; Aspergillus sp., Aspergillus ochraceus, Aspergillus ochraceus AS-III, Aspergillus sp. Cafe-I, Aspergillus sp. PCS6, Aspergillus sojae [Ramirez 2008, Adachi 2008]
- chlorogenic acid + H2O -> caffeate + quinate; Acinetobacter sp., Acinetobacter sp. ADP1 [Smith 2003]
- chlorogenic acid + H2O -> caffeate + quinate (specific degradation of cinnamoyl esters in the human colonic microflora); Escherichia coli, Lactobacillus gasseri, Bifidobacterium animalis subsp. lactis [Couteau 2001]

Substrates and products:
- C-C double bond neighbouring the ester linkage essential for activity; Aspergillus niger [Schöbel 1980b]
- enzyme additionally acts as feruloyl esterase, cleaving ethyl and methyl esters of hydroxycinnamic acis, reaction of EC 3.1.1.73; Bacillus amyloliquefaciens, Bacillus amyloliquefaciens H47 [Wang 2017]
- no other substrates known; Aspergillus niger [Schöbel 1980a]
- no substrate: hydroxybenzoic acids, phenyl alkanoic acids with a C4 or C5 alkyl side chain, o-coumaric acid, 4-nitrocinnamic acid, and aromatic amino acids; Aspergillus japonicus [Kishimoto 2005]
- 1-phenylethyl alcohol + 5-chlorogenic acid -> (S)-1-phenylethyl caffeate + quinate (product: transesterification reaction, about 50% molar conversion yield); Aspergillus japonicus [Kishimoto 2005]
- 2-phenylethyl alcohol + 5-chlorogenic acid -> 2-phenylethyl caffeate + quinate (product: transesterification reaction, about 50% molar conversion yield); Aspergillus japonicus [Kishimoto 2005]
- 2-phenylethyl bromide + 5-chlorogenic acid -> 2-phenylethyl caffeate + 5-bromo-quinate (product: substitution reaction, about 2.3% molar conversion yield, no substrate: phenylethyl chloride, phenylethyl iodide); Aspergillus japonicus [Kishimoto 2005]
- 3,5-di-O-caffeylquinic acid + H2O -> ?; Aspergillus niger [Schöbel 1980b]
- 3-(3,4-dihydroxyphenyl)-propionic acid + 1-phenylethyl alcohol -> ?; Aspergillus japonicus [Kishimoto 2005]
- 3-caffeoylquinic acid + H2O -> caffeate + quinate; bacterium [Negrel 2016]
- 4-caffeoylquinic acid + H2O -> caffeate + quinate; bacterium [Negrel 2016]
- 5-caffeoylquinic acid + H2O -> methyl caffeate + quinate (product: different structures of substrates for synthesis of methyl caffeate with chlorogenate hydrolase, overview); Aspergillus japonicus [Kurata 2011]
- alpha-L-galactopyranosyl-(1,2)-beta-D-xylopyranosyl-(1,2)-5-O-trans-feruloyl-L-arabinofuranose + H2O -> ? (27% of the activity with chlorogenate); Ustilago maydis [Nieter 2016]
- beta-D-xylopyranosyl-(1,2)-5-O-trans-feruloyl-L-arabinofuranose + H2O -> ? (54% of the activity with chlorogenate); Ustilago maydis [Nieter 2016]
- caffeoylshikimate + H2O -> caffeate + shikimate; bacterium [Negrel 2016]
- chlorogenate + H2O -> caffeate + quinate; Aspergillus niger, Bacillus amyloliquefaciens, Bacillus amyloliquefaciens H47, Aspergillus niger AKU 3302, Ustilago maydis, bacterium [Schöbel 1980a, Schöbel 1980b, Wang 2017, Butiuk 2018, Nieter 2016, Negrel 2016]
- chlorogenate + H2O -> caffeate + quinate (83% of the activity with methyl p-coumarate); Rhizoctonia solani [Nieter 2017]
- chlorogenic acid + H2O -> ?; Aspergillus niger [Benoit 2007]
- chlorogenic acid + H2O -> caffeate + quinate; Escherichia coli, Lactobacillus gasseri, Bifidobacterium animalis subsp. lactis [Couteau 2001]
- chlorogenic acid + H2O -> caffeate + quinate (brew and high-molecular weight and intermediate molecular weight coffee material fractions are incubated with chlorogenate esterase, and the quantities of quinic acid and caffeic acid are measured. The quinic acid and caffeic acid released from brew fractions by enzymes confirm the incorporation of intact chlorogenic acids. Intact cholorgenic acids are proposed to be incorporated in melanoidins upon roasting via caffeic acid through mainly nonester linkages); Aspergillus japonicus [Bekedam 2008]
- chlorogenic acid + H2O -> caffeate + quinate (hydrolysis of 86% or 100% of chlorogenic acid in apple marc and autoclaved coffee pulp, resp.); Aspergillus niger, Aspergillus niger BRFM 131 [Asther 2005]
- cinnamic acid ethylester + H2O -> cinnamic acid + ethanol; Aspergillus niger [Schöbel 1980b]
- D-xylopyranosyl-(1,4)-beta-D-xylopyranosyl-(1,3)-5-O-trans-feruloyl-L-arabinofuranose + H2O -> ? (38% of the activity with chlorogenate); Ustilago maydis [Nieter 2016]
- ethyl ferulate + H2O -> ethanol + ferulate (28% of the activity with chlorogenate); Ustilago maydis [Nieter 2016]
- isochlorogenate + H2O -> ?; Aspergillus niger [Schöbel 1980b]
- L-arabinose 5-feruloyl ester + H2O -> L-arabinose + ferluate (63% of the activity with chlorogenate); Ustilago maydis [Nieter 2016]
- methyl caffeate + H2O -> methanol + caffeate; bacterium [Negrel 2016]
- methyl caffeate + H2O -> methanol + caffeate (15% of the activity with chlorogenate); Ustilago maydis [Nieter 2016]
- methyl ferulate + H2O -> methanol + ferulate; bacterium [Negrel 2016]
- methyl ferulate + H2O -> methanol + ferulate (35% of the activity with chlorogenate); Ustilago maydis [Nieter 2016]
- methyl p-coumarate + H2O -> methanol + p-coumarate; Rhizoctonia solani [Nieter 2017]
- methyl p-coumarate + H2O -> methanol + p-coumarate (37% of the activity with chlorogenate); Ustilago maydis [Nieter 2016]
- p-coumaric acid + 2-phenylethyl bromide -> 2-phenylethyl p-coumarate + bromide (product: about 90% molar conversion yield); Aspergillus japonicus [Kishimoto 2005]
- phenylpropyl bromide + 5-chlorogenic acid <=> (S)-1-phenylpropyl caffeate + 5-bromo-quinate (product: about 2.3% molar conversion yield); Aspergillus japonicus [Kishimoto 2005]

Metals and ions:
- Ca2+ (1 mM, 107% of initial activity); Bacillus amyloliquefaciens [Wang 2017]
- Co2+ (1 mM, 107% of initial activity); Bacillus amyloliquefaciens [Wang 2017]
- Co2+ (1 mM, 115% of initial activity); Bacillus amyloliquefaciens [Wang 2017]
- K+ (1 mM, 105% of initial activity); Bacillus amyloliquefaciens [Wang 2017]
- K+ (1 mM, 115% of initial activity); Bacillus amyloliquefaciens [Wang 2017]
- Mg2+ (1 mM, 143% of initial activity); Bacillus amyloliquefaciens [Wang 2017]
- Mn2+ (1 mM, 113% of initial activity); Bacillus amyloliquefaciens [Wang 2017]
- Na+ (1 mM, 120% of initial activity); Bacillus amyloliquefaciens [Wang 2017]
- Na+ (1 mM, 151% of initial activity); Bacillus amyloliquefaciens [Wang 2017]

Activators (+):
- coffee powder, coffee pulp; Aspergillus sojae [Adachi 2008]
- EDTA (1 mM, 108% of initial activity); Bacillus amyloliquefaciens [Wang 2017]
- EDTA (1 mM, 111% of initial activity); Bacillus amyloliquefaciens [Wang 2017]
- EDTA (1 mM, 62.7% of initial activity); Bacillus amyloliquefaciens [Wang 2017]

Inhibitors (-):
- no substrate inhibition; Aspergillus niger [Schöbel 1980b]
- Ca2+ (1 mM, 93% of initial activity); Bacillus amyloliquefaciens [Wang 2017]
- caffeate; Aspergillus niger [Schöbel 1980b]
- Cu2+ (1 mM, 55.6% of initial activity; 1 mM, 57.6% of initial activity; 1 mM, 8.5% of initial activity); Bacillus amyloliquefaciens [Wang 2017]
- diisopropylphosphofluoridate; Aspergillus niger [Schöbel 1980a]
- Fe2+ (1 mM, 61% of initial activity; 1 mM, 71% of initial activity; 1 mM, 84% of initial activity); Bacillus amyloliquefaciens [Wang 2017]
- K+ (1 mM, 88% of initial activity); Bacillus amyloliquefaciens [Wang 2017]
- Mg2+ (1 mM, 92% of initial activity; 1 mM, 94% of initial activity); Bacillus amyloliquefaciens [Wang 2017]
- Mn2+ (1 mM, 83% of initial activity); Bacillus amyloliquefaciens [Wang 2017]
- Na+ (1 mM, 95% of initial activity); Bacillus amyloliquefaciens [Wang 2017]
- Ni2+ (1 mM, 15.1% of initial activity; 1 mM, 44.5% of initial activity; 1 mM, 63% of initial activity); Bacillus amyloliquefaciens [Wang 2017]
- PMSF (1 mM, 15% of initial activity; 1 mM, 55% of initial activity; 1 mM, 60% of initial activity); Bacillus amyloliquefaciens [Wang 2017]
- Zn2+ (1 mM, 14.3% of initial activity; 1 mM, 67.7% of initial activity; 1 mM, 74% of initial activity); Bacillus amyloliquefaciens [Wang 2017]

KM:
- 0.002 mM for chlorogenate (pH not specified in the publication, temperature not specified in the publication); bacterium [Negrel 2016]
- 0.01 mM for chlorogenic acid (37°C); Aspergillus niger [Asther 2005]
- 0.0183 mM for chlorogenate (pH 6.0, 37°C); Rhizoctonia solani [Nieter 2017]
- 0.0263 mM for chlorogenate (pH 7.5, 37°C); Ustilago maydis [Nieter 2016]
- 0.0358 mM for methyl p-coumarate (pH 6.0, 37°C); Rhizoctonia solani [Nieter 2017]
- 0.1251 mM for methyl caffeate (pH 7.5, 37°C); Ustilago maydis [Nieter 2016]
- 0.1796 mM for methyl ferulate (pH 7.5, 37°C); Ustilago maydis [Nieter 2016]
- 0.2342 mM for methyl p-coumarate (pH 7.5, 37°C); Ustilago maydis [Nieter 2016]
- 0.7 mM for chlorogenic acid; Aspergillus niger [Schöbel 1980a]
- 0.72 mM for chlorogenate (pH 6.5, 45°C); Aspergillus niger [Butiuk 2018]
- 1.51 mM for chlorogenate (pH 8.0, 35°C); Bacillus amyloliquefaciens [Wang 2017]
- 4.79 mM for chlorogenate (pH 8.0, 40°C); Bacillus amyloliquefaciens [Wang 2017]
- 6.06 mM for chlorogenate (pH 8.0, 30°C); Bacillus amyloliquefaciens [Wang 2017]
- 6.5 mM for chlorogenic acid; Aspergillus niger [Benoit 2007]

kcat:
- 1.9 s-1 for methyl caffeate (pH 7.5, 37°C); Ustilago maydis [Nieter 2016]
- 12.06 s-1 for chlorogenate (pH 8.0, 40°C); Bacillus amyloliquefaciens [Wang 2017]
- 19 s-1 for chlorogenate (pH 7.5, 37°C); Ustilago maydis [Nieter 2016]
- 22 s-1 for chlorogenic acid (37°C); Aspergillus niger [Asther 2005]
- 275 s-1 for chlorogenate (pH 8.0, 30°C); Bacillus amyloliquefaciens [Wang 2017]
- 29.3 s-1 for chlorogenate (pH 6.0, 37°C); Rhizoctonia solani [Nieter 2017]
- 33.1 s-1 for methyl p-coumarate (pH 6.0, 37°C); Rhizoctonia solani [Nieter 2017]
- 6.52 s-1 for chlorogenate (pH 8.0, 35°C); Bacillus amyloliquefaciens [Wang 2017]
- 7.1 s-1 for methyl ferulate (pH 7.5, 37°C); Ustilago maydis [Nieter 2016]
- 7.3 s-1 for methyl p-coumarate (pH 7.5, 37°C); Ustilago maydis [Nieter 2016]

kcat/KM:
- 14.8 mM-1 s-1 for methyl caffeate (pH 7.5, 37°C); Ustilago maydis [Nieter 2016]
- 1598 mM-1 s-1 for chlorogenate (pH 6.0, 37°C); Rhizoctonia solani [Nieter 2017]
- 2.52 mM-1 s-1 for chlorogenate (pH 8.0, 40°C); Bacillus amyloliquefaciens [Wang 2017]
- 31 mM-1 s-1 for methyl p-coumarate (pH 7.5, 37°C); Ustilago maydis [Nieter 2016]
- 39.3 mM-1 s-1 for methyl ferulate (pH 7.5, 37°C); Ustilago maydis [Nieter 2016]
- 4.32 mM-1 s-1 for chlorogenate (pH 8.0, 35°C); Bacillus amyloliquefaciens [Wang 2017]
- 45.31 mM-1 s-1 for chlorogenate (pH 8.0, 30°C); Bacillus amyloliquefaciens [Wang 2017]
- 723.3 mM-1 s-1 for chlorogenate (pH 7.5, 37°C); Ustilago maydis [Nieter 2016]
- 925 mM-1 s-1 for methyl p-coumarate (pH 6.0, 37°C); Rhizoctonia solani [Nieter 2017]

Specific activity:
- chlorogenic acid, in the medium, degradation level in vivo; Escherichia coli, Lactobacillus gasseri, Bifidobacterium animalis subsp. lactis [Couteau 2001]
- 0.09 µmol/min/mg (cell-free extract); Aspergillus sojae [Adachi 2008]
- 0.34 µmol/min/mg (purification step DEAE-cellulose); Aspergillus sojae [Adachi 2008]
- 0.36 µmol/min/mg (commercial preparation, pH 6.5, 40°C); Aspergillus japonicus [Kurata 2011]
- 0.67 µmol/min/mg (purification step CM-Sephadex C-50); Aspergillus sojae [Adachi 2008]
- 24.11 µmol/min/mg (purification step Sephadex G-200); Aspergillus sojae [Adachi 2008]
- 4.55 µmol/min/mg (purification step hydroxyapatite); Aspergillus sojae [Adachi 2008]
- 6.2 µmol/min/mg (37°C); Aspergillus niger [Asther 2005]
- 6.38 µmol/min/mg (substrate chlorogenate, pH 7.5, 37°C); Ustilago maydis [Nieter 2016]

Function:
- physiological function (the bacterium is able to grow using chlorogenic acid as sole carbon source); bacterium [Negrel 2016]

Expression:
- up-regulated (enzyme is highly induced in mycelia grown in Czapek medium containing yerba mate extract (Ilex paraguariensis ) as inducer); Aspergillus niger [Butiuk 2015]
- up-regulated (expression is induced in the presence of hydroxycinnamic acids as sole carbon source); bacterium [Negrel 2016]
- up-regulated (induction in the presence of yerba mate extract); Aspergillus niger [Butiuk 2018]

Localisation:
- intracellular; Escherichia coli, Lactobacillus gasseri, Bifidobacterium animalis subsp. lactis [Couteau 2001]
- membrane; Acinetobacter sp. [Smith 2003]

Source tissue:
- commercial preparation; Aspergillus japonicus [Kurata 2011]
- mycelium; Aspergillus sojae [Adachi 2008]

Post-translational modification:
- glycoprotein (treatment with endoglycosidase H decreases molecular mass from 87000 Da to 63000 Da); Ustilago maydis [Nieter 2016]
- side-chain modification (glycoprotein); Aspergillus niger [Schöbel 1980b]

Subunits:
- x * 29000, SDS-PAGE; Bacillus amyloliquefaciens [Wang 2017]
- x * 30000, SDS-PAGE; Bacillus amyloliquefaciens [Wang 2017]
- x * 31000, SDS-PAGE; Bacillus amyloliquefaciens [Wang 2017]
- x * 61000, SDS-PAGE; bacterium [Negrel 2016]
- x * 87000, SDS-PAGE, x * 62300, calculated from sequence, His-tagged recombinant protein; Ustilago maydis [Nieter 2016]
- dimer (2 * 80000, SDS-PAGE); Aspergillus niger [Asther 2005]
- homodimer; Aspergillus sojae [Adachi 2008]
- tetramer; Aspergillus niger [Benoit 2007]
- tetramer (4 * 60000, amino acid analysis); Aspergillus niger [Schöbel 1980b]

Molecular weight:
- 170000 Da (gel filtration); Aspergillus niger [Asther 2005]
- 180000 Da (determined by gel filtration, homodimer); Aspergillus sojae [Adachi 2008]
- 240000 Da (gel filtration); Aspergillus niger [Schöbel 1980a]
- 55000 Da (determined by gel filtration and alternatively by mass spectrometry with matrix assisted laser desorption and ionization time-of-flight mass spectrometers); Aspergillus niger [Benoit 2007]
- 60000 Da (4 * 60000, amino acid analysis); Aspergillus niger [Schöbel 1980b]
- 80000 Da (2 * 80000, SDS-PAGE); Aspergillus niger [Asther 2005]
- 88000 Da (determined by SDS-PAGE, monomer); Aspergillus sojae [Adachi 2008]

pH optimum:
- 6; Aspergillus niger [Asther 2005, Benoit 2007]
- 6 (assay at); Escherichia coli, Lactobacillus gasseri, Bifidobacterium animalis subsp. lactis, Aspergillus japonicus [Couteau 2001, Bekedam 2008]
- 6.5; Aspergillus niger [Schöbel 1980a]
- 6.5 (assay at); Aspergillus japonicus [Kurata 2011]
- 6.5-7; Aspergillus niger [Butiuk 2018]
- 7 (activity assay); Aspergillus sojae [Adachi 2008]
- 7.2 (activity assay); Aspergillus sp., Aspergillus ochraceus [Ramirez 2008]
- 7.5; Ustilago maydis [Nieter 2016]
- 8; Bacillus amyloliquefaciens [Wang 2017]

pH range:
- 3-8 (less than 50% of maximal activity above and below); Aspergillus niger [Schöbel 1980a]

Temperature optimum:
- 25 °C (activity assay); Aspergillus sojae [Adachi 2008]
- 30 °C; Rhizoctonia solani, Bacillus amyloliquefaciens [Nieter 2017, Wang 2017]
- 30 °C (activity assay); Aspergillus sp., Aspergillus ochraceus [Ramirez 2008]
- 35 °C; Bacillus amyloliquefaciens [Wang 2017]
- 37 °C (assay at); Escherichia coli, Lactobacillus gasseri, Bifidobacterium animalis subsp. lactis [Couteau 2001]
- 40 °C; Aspergillus japonicus, Bacillus amyloliquefaciens [Kurata 2011, Wang 2017]
- 40 °C (assay at); Aspergillus japonicus [Bekedam 2008]
- 45 °C; Aspergillus niger [Schöbel 1980a, Butiuk 2018]
- 55 °C; Aspergillus niger [Asther 2005]
- 60 °C; Aspergillus niger [Benoit 2007]

Temperature range:
- 20-100 °C (assay range, in 1-butyl-3-methylimidazolium bis(trifluoromethylsulfonyl)imide); Aspergillus japonicus [Kurata 2011]
- 37 °C (more than 80% of maximum activity); Rhizoctonia solani [Nieter 2017]
- 40 °C (rapid loss of activity above); Rhizoctonia solani [Nieter 2017]
- 60 °C (60% residual activity); Bacillus amyloliquefaciens [Wang 2017]

pI:
- 4.6; Aspergillus niger [Benoit 2007]
- 6 (isoelectric focusing); Aspergillus niger [Asther 2005]
- 7.8 (isoelectric focusing); bacterium [Negrel 2016]

pH stability:
- 2-10 (recombinant enzyme, stable over the entire pH range examined); Ustilago maydis [Nieter 2016]
- 2-9; Aspergillus niger [Butiuk 2018]
- 3-5; Bacillus amyloliquefaciens [Wang 2017]
- 3-9 (pH 3.0: 80% residual activity after 10 min, pH 9.0: 65% residual activity after 10 min); Aspergillus niger [Schöbel 1980b]
- 3.8-7.8 (stable for 90 min); Aspergillus niger [Benoit 2007]
- 5.5-7 (stable within this range); Aspergillus niger [Asther 2005]
- 7 (highest stability); Aspergillus niger [Schöbel 1980b]
- 8-9; Bacillus amyloliquefaciens [Wang 2017]

Thermal stability:
- 30 °C (1 h, 55% residual activity); Rhizoctonia solani [Nieter 2017]
- 37 °C (1 h, 20% loss of activity); Ustilago maydis [Nieter 2016]
- 40 °C (1 h, almost complete loss of activity); Rhizoctonia solani [Nieter 2017]
- 40 °C (stable up to); Aspergillus niger [Asther 2005]
- 45 °C (10 min, 27% loss of activity); Aspergillus niger [Asther 2005]
- 50 °C (10 min, 84% loss of activity); Aspergillus niger [Asther 2005]
- 50 °C (6 h, almost no loss of activity); Aspergillus niger [Butiuk 2018]
- 55 °C (complete inactivation); Bacillus amyloliquefaciens [Wang 2017]
- 55 °C (stable up to); Aspergillus niger [Schöbel 1980b]
- 60 °C (complete inactivation); Bacillus amyloliquefaciens [Wang 2017]
- 65 °C (85% inactivation after 10 min); Aspergillus niger [Schöbel 1980b]
- 75 °C (complete inactivation); Aspergillus niger [Schöbel 1980b]
- 80 °C (inactivation); Aspergillus japonicus [Kurata 2011]

Organic solvents:
- Methanol (esterase is remarkably stable in the presence of methanol, rapid formation of methyl caffeate occurrs when its activity is measured in aqueous solutions containing 10-60% methanol); bacterium [Negrel 2016]

Cloning:
- expression in Pichia pastoris; Rhizoctonia solani, Ustilago maydis [Nieter 2017, Nieter 2016]
- gene hcaG, organized in the chromosomal cluster dca-pca-qui-pob-hca, genomic organization and chromosomal location, DNA sequence determination and analysis; Acinetobacter sp. [Smith 2003]
- PCR; Aspergillus niger [Benoit 2007]

Purification:
- chlorogenate hydrolase is purifried from mycelia of Aspergillus sojae using a DEAE-cellulose, a CM-Sephadex C-50, a hydroxyapatite and a Sephadex G-200 column; Aspergillus sojae [Adachi 2008]

Application:
- degradation (use of yerba mate as source of chlorogenate and degradation by crude enzyme extract. Application to mass processing for a plant scale production of quinic acid); Aspergillus niger [Butiuk 2018]
- food industry (the treatment of the wheat dough with the recombinant enzyme causes a softening. The enzyme does not increase the specific bread volume, but improves dough handling. The enzyme may be effective to improve the taste and digestibility of coffee beverages); Ustilago maydis [Nieter 2016]
- synthesis (development of a convenient one-pot procedure for conversion of 5-caffeoylquinic acid, from coffee beans, to 3-cyclohexylpropyl caffeate, which exhibits an antiproliferative effect toward various human tumor cells. The procedure comprises of two consecutive reactions by chlorogenate hydrolase from Aspergillus japonicus and Candida antarctica lipase B, and is performed using an ionic liquid, 1-butyl-3-methylimidazolium bis(trifluoromethylsulfonyl)imide, as the reaction solvent, method optimization, overview. The system provides 12.8 mM 3-cyclohexylpropyl caffeate from 15 mM 5-caffeoylquinic acid with conversion yield of 85.3%. The reaction scarcely proceeds in 1-butyl-3-methylimidazolium tetrafluoroborate, evaluation of several ionic liquids, overview); Aspergillus japonicus [Kurata 2011]

Names used:
- CHase; Aspergillus sojae, Aspergillus niger [Adachi 2008, Butiuk 2015]
- chlE; Ustilago maydis [Nieter 2016]
- chlorogenate esterase; Acinetobacter sp., Aspergillus sp., Aspergillus ochraceus [Smith 2003, Ramirez 2008]
- chlorogenate hydrolase; Aspergillus sp., Aspergillus ochraceus, Aspergillus sojae [Ramirez 2008, Adachi 2008]
- chlorogenic acid hydrolase; Aspergillus niger, Aspergillus sp., Aspergillus ochraceus [Benoit 2007, Ramirez 2008]
- Cinnamoyl esterase; Escherichia coli, Lactobacillus gasseri, Bifidobacterium animalis subsp. lactis [Couteau 2001]
- FAE3; Rhizoctonia solani [Nieter 2017]
- KX091144; Bacillus amyloliquefaciens [Wang 2017]

References:
[Schöbel 1980a] Schöbel, B. Isolation and characterization of a chlorogenic acid esterase from Aspergillus niger (1980), Z. Naturforsch. C, 35, 209-212.
[Schöbel 1980b] Schöbel, B.; Pollmann, W. Further characterization of a chlorogenic acid hydrolase from Aspergillus niger (1980), Z. Naturforsch. C, 35, 699-701.
[Smith 2003] Smith, M.A.; Weaver, V.B.; Young, D.M.; Ornston, L.N. Genes for chlorogenate and hydroxycinnamate catabolism (hca) are linked to functionally related genes in the dca-pca-qui-pob-hca chromosomal cluster of Acinetobacter sp. strain ADP1 (2003), Appl. Environ. Microbiol., 69, 524-532.
[Couteau 2001] Couteau, D.; McCartney, A.L.; Gibson, G.R.; Williamson, G.; Faulds, C.B. Isolation and characterization of human colonic bacteria able to hydrolyse chlorogenic acid (2001), J. Appl. Microbiol., 90, 873-881.
[Kishimoto 2005] Kishimoto, N.; Kakino, Y.; Iwai, K.; Fujita, T. Chlorogenate hydrolase-catalyzed synthesis of hydroxycinnamic acid ester derivatives by transesterification, substitution of bromine, and condensation reactions (2005), Appl. Microbiol. Biotechnol., 68, 198-202.
[Asther 2005] Asther, M.; Estrada Alvarado, M.I.; Haon, M.; Navarro, D.; Asther, M.; Lesage-Meessen, L.; Record, E. Purification and characterization of a chlorogenic acid hydrolase from Aspergillus niger catalyzing the hydrolysis of chlorogenic acid (2005), J. Biotechnol., 115, 47-56.
[Benoit 2007] Benoit, I.; Asther, M.; Bourne, Y.; Navarro, D.; Canaan, S.; Lesage-Meessen, L.; Herweijer, M.; Coutinho, P.M.; Asther, M.; Record, E. Gene overexpression and biochemical characterization of the biotechnologically relevant chlorogenic acid hydrolase from Aspergillus niger (2007), Appl. Environ. Microbiol., 73, 5624-5632.
[Ramirez 2008] Ramirez, L.; Arrizon, J.; Sandoval, G.; Cardador, A.; Bello-Mendoza, R.; Lappe, P.; Mateos-Diaz, J.C. A new microplate screening method for the simultaneous activity quantification of feruloyl esterases, tannases, and chlorogenate esterases (2008), Appl. Biochem. Biotechnol., 151, 711-723.
[Adachi 2008] Adachi, O.; Ano, Y.; Akakabe, Y.; Shinagawa, E.; Matsushita, K. Coffee pulp koji of Aspergillus sojae as stable immobilized catalyst of chlorogenate hydrolase (2008), Appl. Microbiol. Biotechnol., 81, 143-151.
[Bekedam 2008] Bekedam, E.K.; Schols, H.A.; Van Boekel, M.A.; Smit, G. Incorporation of chlorogenic acids in coffee brew melanoidins (2008), J. Agric. Food Chem., 56, 2055-2063.
[Kurata 2011] Kurata, A.; Takemoto, S.; Fujita, T.; Iwai, K.; Furusawa, M.; Kishimoto, N. Synthesis of 3-cyclohexylpropyl caffeate from 5-caffeoylquinic acid with consecutive enzymatic conversions in ionic liquid (2011), J. Mol. Catal. B, 69, 161-167.
[Nieter 2017] Nieter, A.; Kelle, S.; Linke, D.; Berger, R.G. A p-coumaroyl esterase from Rhizoctonia solani with a pronounced chlorogenic acid esterase activity (2017), New Biotechnol., 37, 153-161 .
[Wang 2017] Wang, X.; Bai, Y.; Cai, Y.; Zheng, X. Biochemical characteristics of three feruloyl esterases with a broad substrate spectrum from Bacillus amyloliquefaciens H47 (2017), Process Biochem., 53, 109-115 .
[Butiuk 2018] Butiuk, A.; Maidana, S.; Martos, M.; Akakabe, Y.; Adachi, O.; Hours, R. Characterization and application of fungal chlorogenate hydrolase to enzymatic breaking down of chlorogenate from yerba mate (2018), Biocatal. Agricult. Biotechnol., 14, 395-401 .
[Butiuk 2015] Butiuk, A.; Adachi, O.; Hours, R. Yerba mate as a novel inducer for fungal chlorogenate hydrolase production (2015), Biocatal. Agricult. Biotechnol., 4, 327-334 .
[Nieter 2016] Nieter, A.; Kelle, S.; Takenberg, M.; Linke, D.; Bunzel, M.; Popper, L.; Berger, R.G. Heterologous production and characterization of a chlorogenate esterase from Ustilago maydis with a potential use in baking (2016), Food Chem., 209, 1-9 .
[Negrel 2016] Negrel, J.; Javelle, F.; Morandi, D.; Lucchi, G. Characterization and purification of a bacterial chlorogenic acid esterase detected during the extraction of chlorogenic acid from arbuscular mycorrhizal tomato roots (2016), Plant Physiol. Biochem., 109, 308-318 .